# glutaryl-7-aminocephalosporanic-acid acylase
KEGG ortholog K12748
Symbol: gca
EC: 3.5.1.93

[Reactions catalysed]
* (7R)-7-(4-Carboxybutanamido)cephalosporanate + H2O <=> 7-Aminocephalosporanic acid + Glutarate (R07402)

[Pathways]
* Penicillin and cephalosporin biosynthesis (map00311)
* Biosynthesis of secondary metabolites (map01110)

[Functional classification]
* KEGG Orthology (KO) > Brite Hierarchies > Protein families: metabolism > Peptidases and inhibitors
* Enzymes > 3. Hydrolases > 3.5  Acting on carbon-nitrogen bonds, other than peptide bonds > 3.5.1  In linear amides > 3.5.1.93  glutaryl-7-aminocephalosporanic-acid acylase
* Peptidases and inhibitors > Serine peptidases > Family S45

[Cross-references]
* GO: 0033968

[References]
* Kim Y et al. The 2.0 A crystal structure of cephalosporin acylase. Structure 8:1059-68 (2000) doi:10.1016/S0969-2126(00)00505-0
